EC 5.5.1.27: D-galactarolactone cycloisomerase

Class: Isomerases (EC 5.-.-.-) > Intramolecular lyases (EC 5.5.-.-) > Intramolecular lyases (EC 5.5.1.-)
Reaction catalysed:
- D-galactaro-1,4-lactone = 5-dehydro-4-deoxy-D-glucarate + H(+)
- D-glucaro-1,4-lactone = 5-dehydro-4-deoxy-D-glucarate + H(+)
Rhea reactions: D-galactaro-1,4-lactone = 5-dehydro-4-deoxy-D-glucarate + H(+) (RHEA:45600); D-glucaro-1,4-lactone = 5-dehydro-4-deoxy-D-glucarate + H(+) (RHEA:45604)
Comments:
- The enzyme, characterized from the bacterium Agrobacterium fabrum strain C58, is involved in degradation of D-galacturonate and D-glucuronate.
- Activity with D-galactaro-1,4-lactone is 4-fold higher than with D-glucaro-1,4-lactone.
Cofactors recorded on its proteins: Mg(2+) (1)
Pathways recorded on its proteins:
- Carbohydrate acid metabolism; D-galacturonate degradation via prokaryotic oxidative pathway (1)

Swiss-Prot proteins (1 in 1 organisms):
- Agrobacterium fabrum (strain C58 / ATCC 33970) (Agrobacterium tumefaciens (strain C58)): gci (A9CEQ8)
